A KEGG ortholog group

Pathways:
  Cytokine-cytokine receptor interaction (map04060)
  Viral protein interaction with cytokine and cytokine receptor (map04061)

Functional classification:
  KEGG Orthology (KO) > Brite Hierarchies > Protein families: signaling and cellular processes > Cytokine receptors
  KEGG Orthology (KO) > Brite Hierarchies > Protein families: signaling and cellular processes > CD molecules
  Cytokine receptors > Tumor necrosis factor receptors > TNF receptor superfamily
  CD molecules > Proteins

This ortholog is tumor necrosis factor receptor superfamily member 10D.
KEGG ortholog K22702
Symbol: TNFRSF10D, TRAILR4, DCR2, CD264

Genes in model organisms:
  Homo sapiens (human): TNFRSF10D

Cross-references:
  GO: 0005031 0045569

References:
  Marsters SA et al. A novel receptor for Apo2L/TRAIL contains a truncated death domain. Curr Biol 7:1003-6 (1997) PMID:9382840
